D-apionolactone (cpd38092) in ModelSEED biochemistry

formula C5H8O5, charge 0; SMILES O=C1OC[C@](O)(CO)[C@H]1O; InChIKey MTSAHRPUAGVYCZ-WVZVXSGGSA-N

Synonyms: (3R,4R)-3,4-dihydroxy-4-(hydroxymethyl)oxolan-2-one

MetaCyc CPD-22557; ChEBI 141216

Formed in:
- NAD + D-apiofuranose <=> NADH + H+ + D-apionolactone (rxn54210)
Consumed in:
- H2O + D-apionolactone => H+ + D-apionate (rxn54211)
- H2O + D-apionolactone => H+ + D-apionate (rxn60352)